MARCHF5 (membrane associated ring-CH-type finger 5)
Homo sapiens, UbiBrowser, known E3 ligase substrates

E3 family: RING

Substrates (15):
- ATXN3 (ataxin 3): PMID 20851218
- CIITA (class II major histocompatibility complex transactivator): PMID 18389477
- DNM1L (dynamin 1L): We also show that MARCH-V promotes ubiquitination of Drp1; PMID 16936636
- FIS1 (fission, mitochondrial 1): Ubiquitinated by MARCH5
- MAP1B (microtubule associated protein 1B): Mitochondrial ubiquitin ligase MITOL blocks S-nitrosylated MAP1B-light chain 1-mediated mitochondrial dysfunction and neuronal cell death; PMID 22308378
- MARCHF5 (membrane associated ring-CH-type finger 5): Ubiquitinated by MARCH5 (By similarity)
- MAVS (mitochondrial antiviral signaling protein): Dual targeting of RIG-I and MAVS by MARCH5 mitochondria ubiquitin ligase in innate immunity; PMID 31881323
- MCL1 (MCL1 apoptosis regulator, BCL2 family member): We show here in prostate cancer cells that increased NOXA, mediated by kinase inhibitor activation of an integrated stress response, drives the degradation of MCL1, and identify the mitochondria-associated ubiquitin ligase MARCH5 as the primary mediator of this NOXA-dependent MCL1 degradation; PMID 32484436
- MFN1 (mitofusin 1): Ubiquitinated by MARCH5
- MFN2 (mitofusin 2): PMID 23727017
- RIGI (RNA sensor RIG-I): In an in vivo ubiquitination assay, MARCH5 transfers the Lys 48-linked polyubiquitin to Lys 193 and 203 residues of RIG-I.; PMID 31881323
- SOD1 (superoxide dismutase 1): PMID 19741096
- TANK (TRAF family member associated NFKB activator): PMID 32296023
- TNFRSF10A (TNF receptor superfamily member 10a): PMID 23300075
- UTRN (utrophin): PMID 22199232
